MetaCyc pathway: genistein conjugates interconversion

7 reactions in ModelSEED biochemistry, ordered through shared intermediates.

1. rxn23861 | RXN-3581.c | Genistein + UDP-GLUCOSE <=> UDP + H+ + genistin | EC 2.4.1.170
2. rxn23862 | RXN-3583.c | H2O + ATP + Malonyl-CoA + genistin => CoA + PPi + AMP + Malonylgenistin | EC 2.3.1.115
3. rxn23868 | RXN-3592.c | H2O + Malonylgenistin => 2 H+ + Malonate + genistin
4. rxn23866 | RXN-3590.c | H2O + genistin <=> beta-D-Glucose + Genistein
5. rxn37237 | RXN-3581.c.metaexp.CPD-12575 | UDP-glucose + Genistein <=> UDP + H+ + genistin | EC 2.4.1.170
6. rxn43211 | unnamed reaction | H2O + genistin <=> D-Glucose + Genistein
7. rxn43818 | unnamed reaction | CoA + Malonylgenistin => H+ + Malonyl-CoA + genistin

Classes: Interconversions; Isoflavonoid Phytoalexin Biosynthesis; Isoflavonoid Biosynthesis; Phytoalexin Biosynthesis; Activation/Inactivation/Interconversion; Flavonoid Biosynthesis; Phenylpropanoid Derivative Biosynthesis; Secondary Metabolite Biosynthesis